beta-D-Ribofuranose (cpd16443) in ModelSEED biochemistry

formula C5H10O5, charge 0, mass 150.0; SMILES OC[C@H]1O[C@@H](O)[C@H](O)[C@@H]1O; InChIKey HMFHBZSHGGEWLO-TXICZTDVSA-N

Synonyms: BETA-D-RIBOFURANOSYL; WURCS=2.0/1,1,0/[a222h-1b_1-4]/1/; beta-D-Rib

KEGG C16639; MetaCyc CPD0-1108; ChEBI 47002

Formed in:
- Ribose <=> beta-D-Ribofuranose (rxn11775, EC 5.-.-.-, 5.4.99.-)
- H2O + Uridine => Uracil + beta-D-Ribofuranose (rxn15118, EC 3.2.2.3)
- H2O + Adenosine => Adenine + beta-D-Ribofuranose (rxn15162, EC 3.2.2.1, 3.2.2.7)
- H2O + N-Ribosylnicotinamide => H+ + Nicotinamide + beta-D-Ribofuranose (rxn15165, EC 3.2.2.-, 3.2.2.1)
- H2O + Guanosine => Guanine + beta-D-Ribofuranose (rxn15229, EC 3.2.2.1)
- H2O + Inosine => HYXN + beta-D-Ribofuranose (rxn15248, EC 3.2.2.1, 3.2.2.2)
- H2O + Cytidine <=> Cytosine + beta-D-Ribofuranose (rxn15306, EC 3.2.2.-, 3.2.2.8)
- H2O + Xanthosine => XAN + beta-D-Ribofuranose (rxn15307, EC 3.2.2.1)
- H2O + N-D-Ribosylpyrimidine => H+ + Pyrimidine + beta-D-Ribofuranose (rxn15313, EC 3.2.2.8)
- H2O + Nebularine <=> Purine + beta-D-Ribofuranose (rxn15319, EC 3.2.2.1)
- H2O + 1-Methyladenosine <=> 1-Methyladenine + beta-D-Ribofuranose (rxn15433, EC 3.2.2.13)
- H2O + 7-Methylxanthosine <=> H+ + 7-Methylxanthine + beta-D-Ribofuranose (rxn15707, EC 3.2.2.25)
- H2O + Isopentenyl adenosine <=> N6-Dimethylallyladenine + beta-D-Ribofuranose (rxn15717)
- H2O + trans-Zeatin riboside <=> Zeatin + beta-D-Ribofuranose (rxn15718)
- H2O + Dihydrozeatin riboside <=> Dihydrozeatin + beta-D-Ribofuranose (rxn15719)
- H2O + cis-Zeatin riboside <=> cis-Zeatin + beta-D-Ribofuranose (rxn15720)
- H2O [inside] + ATP [inside] + beta-D-Ribofuranose [outside] => ADP [inside] + Phosphate [inside] + H+ [inside] + beta-D-Ribofuranose [inside] (rxn18435, EC 3.6.3.17)
- beta-D-Ribofuranose [outside] <=> beta-D-Ribofuranose [inside] (rxn29249)
- H+ [outside] + beta-D-Ribofuranose [outside] <=> H+ [inside] + beta-D-Ribofuranose [inside] (rxn29624)
- H+ + Dihydrolipoate + ribose-1-arsenate => Arsenite + (R)-Lipoic acid + beta-D-Ribofuranose (rxn37275)
- NADP + L-Lyxitol <=> NADPH + H+ + beta-D-Ribofuranose (rxn37662, EC 1.1.1.21)
- NAD + L-Lyxitol <=> NADH + H+ + beta-D-Ribofuranose (rxn37663, EC 1.1.1.21)
- NADP + Xylitol <=> NADPH + H+ + beta-D-Ribofuranose (rxn37664, EC 1.1.1.21)
- NAD + Xylitol <=> NADH + H+ + beta-D-Ribofuranose (rxn37665, EC 1.1.1.21)
- D-Ribose <=> beta-D-Ribofuranose (rxn43519)
Consumed in:
- H2O + NADP + beta-D-Ribofuranose => NADPH + 2 H+ + D-Ribonate (rxn15117, EC 1.1.1.115)
- beta-D-Ribofuranose <=> RIBOSE (rxn26306)
- ATP + beta-D-Ribofuranose <=> ADP + H+ + ribose-5-phosphate (rxn37018, EC 2.7.1.15)
- beta-D-Ribofuranose <=> D-Ribulose (rxn37019, EC 5.3.1.20)